Pathway figure: Glycolysis is the biochemical pathway in which glucose is broken down by cells to make energy
Paper: Diabetic Kidney Disease: Pathophysiology and Therapeutic Targets. Stephanie Toth-Manikowski, et al. J Diabetes Res. 2015;2015:697010. PMC4430644, F2
Possible Homo sapiens genes, matched automatically to the figure's text: PRKCH, PRKCD, PRKD3, TGFB3, IL6, CASP14, VEGFC, PRKCA, PRKCB, VEGFB, PRKCI, TNF, VEGFA, GFPT1, TGFB1, IL1B, PGF, PRKCE, PRKCG, PDGFB, IL1A, TGFB2, PRKCQ, PRKCZ, VEGFD

Caption: (a) Glycolysis is the biochemical pathway in which glucose is broken down by cells to make energy. In a normoglycemic environment, that is, in patients without diabetes, glycolysis proceeds down its well described path without shunting into the polyol pathway, hexosamine pathway, or pathways that would lead to AGE production or PKC activation. (b) In a hyperglycemic environment, as would be seen in patients with either type 1 or type 2 diabetes, high glucose conditions lead to activation of excess superoxide which then inhibits the enzyme GADPH. This prevents glycolysis from proceeding down its natural course and creates a backlog of glycolysis precursors. Increased levels of glucose upregulate the polyol pathway whereas increased levels of fructose-6-phosphate upregulate the hexosamine pathway. Increased levels of glyceraldehyde-3-phosphate upregulate both AGE precursors and DAG, the latter being a cofactor for PKC activation.
